# Axonal_growth_cone_formation
Type: phenotype
Organism: Homo sapiens
Identifier: SIGNOR-PH199

Curated causal relations that act on it:
1. Actin_cytoskeleton_reorganization (phenotype) up-regulates Axonal_growth_cone_formation (phenotype) (indirect).
  Evidence (PMID 21106647; Homo sapiens, neuron): Axon outgrowth and guidance to the proper target requires the coordination of filamentous (F)-actin and microtubules (MTs), the dynamic cytoskeletal polymers that promote shape change and locomotion.
2. DSCAM (Cell adhesion molecule DSCAM) up-regulates Axonal_growth_cone_formation (phenotype) (indirect).
  Evidence (PMID 18585357; Rattus norvegicus, neuron): DSCAM is required for commissural axon guidance in vivo. DSCAM promotes axonal growth but is dispensable for cell body migration and for axon turning toward a local source of netrin-1 in whole spinal cord turning assays.
3. ENAH (Protein enabled homolog) up-regulates Axonal_growth_cone_formation (phenotype) (indirect).
  Evidence (PMID 18508258; Homo sapiens): Here we review recent findings into Ena/VASP function in neurite initiation, axon outgrowth and guidance.
4. EVL (Ena/VASP-like protein) up-regulates Axonal_growth_cone_formation (phenotype) (indirect).
  Evidence (PMID 18508258; Homo sapiens): Here we review recent findings into Ena/VASP function in neurite initiation, axon outgrowth and guidance.
5. F-actin_assembly (phenotype) up-regulates Axonal_growth_cone_formation (phenotype) (indirect).
  Evidence (PMID 21106647; Homo sapiens, neuron): Axon outgrowth and guidance to the proper target requires the coordination of filamentous (F)-actin and microtubules (MTs), the dynamic cytoskeletal polymers that promote shape change and locomotion.
6. MYO10 (Unconventional myosin-X) up-regulates Axonal_growth_cone_formation (phenotype) (indirect).
  Evidence (PMID 27580874; Homo sapiens): Myosin X is required for filopodia formation and extension. myosin X functions as an antiparallel dimer in cells with a unique geometry optimized for movement on actin bundles. Myosin X facilitates initiation and elongation of filopodia, which implies favouring formation of parallel bundled F-actin filaments.
7. VASP (Vasodilator-stimulated phosphoprotein) up-regulates Axonal_growth_cone_formation (phenotype) (indirect).
  Evidence (PMID 18508258; Homo sapiens): Here we review recent findings into Ena/VASP function in neurite initiation, axon outgrowth and guidance.
8. CFL1 (Cofilin-1) down-regulates Axonal_growth_cone_formation (phenotype) (indirect).
  Evidence (PMID 16226035; Homo sapiens): This observation suggests that Slit2 may require the Robo2 and Robo3 receptors in this process . Slit2 causes the miRNA miR-182 to release cofilin1 mRNA, potentiating cofilin1 local translation and resulting in growth cone collapse. The use of morpholinos or RNAi to knockdown robo2 and robo3 in X. laevis RGCs, would be useful to further confirm that Robo2 and Robo3 are the receptors involved in Slit2-dependent cofilin1 translation.